Organism: Homo sapiens

Regulation collected from pathway and interaction resources:
USP8 (Ubiquitin carboxyl-terminal hydrolase 8) activates [this gene product] [HINT, HPRD, Lit-BM-17, SIGNOR; PMID 10982817, 17711858, 20736164, 29604273, 16520378]
JAK3 (Tyrosine-protein kinase JAK3) activates [this gene product] [HPRD, NetPath, PhosphoPoint, SPIKE, SignaLink3, Wang; PMID 10899310, 9133424, 16189514, 23331499]
JAK2 (Tyrosine-protein kinase JAK2) activates [this gene product] [HPRD, NetPath, PhosphoPoint, SIGNOR, SPIKE, SignaLink3, Wang; PMID 9133424, 23331499]
JAK1 (Tyrosine-protein kinase JAK1) acts on [this gene product] [HPRD, PhosphoPoint, Wang; PMID 9133424]
AR (Androgen receptor) regulates transcription of [this gene product] [HTRIdb; PMID 20610535]
FOXP3 (Forkhead box protein P3) regulates transcription of [this gene product] [HTRIdb; PMID 20554955]
ZNF331 (Zinc finger protein 331) represses transcription of [this gene product] [NTNU.Curated; PMID 22370639]
Transcription factors without a cited paper, each regulates transcription of [this gene product]: E2F1, E2F4 [PAZAR, RegNetwork, TRED, DoRothEA confidence A]
Binding partners, no direction known: ARRB1 [HINT, InnateDB; PMID 20505072, 32753481]; HGS [BioGRID, DIP, HINT, HPRD, HuRI, IntAct, Lit-BM-17, SPIKE, Wang; PMID 9407053, 19278655, 20505072, 24344129, 33961781, 35271311, 16189514, 29892012, 31515488, 13679051, 20736164, 24790097, 16713569]; LCP2 [DOMINO, ELM, SPIKE; PMID 17235283, 11314042, 12176364, 12620234, 12773374, 20159979, 20736164]; PPP1CA [HPRD, SPIKE; PMID 15231748, 16189514]; [this gene product] [HINT, NetPath; PMID 19278655, 20150893, 9133424]; STAMBP [BioGRID, ELM, HINT, HPRD, IntAct, Lit-BM-17, SPIKE; PMID 15314065, 34102455, 10982817, 11314042, 12773374, 10383417, 16431367, 16730941, 17078930, 20159979, 24151880, 12810066, 16520378, 16760479, 16189514]; TIMM8A [HPRD, Lit-BM-17, SPIKE; PMID 12745081, 16189514]; UBC [BioGRID, DOMINO, HINT, IntAct, Lit-BM-17, SPIKE; PMID 19111546, 21187078, 23035694, 12750381, 17078930, 20150893, 20504764, 23314748, 26456826, 26601948, 28190767, 31699778, 16771824]

Intercellular roles and location: intracellular
NetPath pathways: Epidermal growth factor receptor (EGFR); Interleukin-2 (IL-2); Interleukin-4 (IL-4); Interleukin-7 (IL-7)
SignaLink pathways: JAK/STAT

Target: STAM
Identifier: Q92783
Protein name: Signal transducing adapter molecule 1